3'-methoxy-4'-nitroflavone
Mus musculus, Comparative Toxicogenomics Database, MeSH C091768

3'-methoxy-4'-nitroflavone results in increased expression of mRNA:
- Cyp1a1 (PMID 12859983)

3'-methoxy-4'-nitroflavone results in increased expression of protein:
- Cyp1a1 (PMID 12859983)

3'-methoxy-4'-nitroflavone results in decreased expression of protein:
- Cyp1b1 (PMID 32553695)

Interactions in context:
- 3'-methoxy-4'-nitroflavone binds to and results in decreased activity of AHR protein (PMID 15050417, 15183014, 18294953)
- 3'-methoxy-4'-nitroflavone binds to and results in increased activity of AHR protein (PMID 12644593, 12859983)
- 3'-methoxy-4'-nitroflavone binds to and results in increased activity of AHR protein mutant form (PMID 18294953)
- 3'-methoxy-4'-nitroflavone inhibits the reaction [2-(1'H-indole-3'-carbonyl)thiazole-4-carboxylic acid methyl ester results in increased expression of AHR mRNA] (PMID 12409613)
- 3'-methoxy-4'-nitroflavone inhibits the reaction [AHR protein promotes the reaction [Tetrachlorodibenzodioxin results in increased expression of CYP1A1 protein]] (PMID 15183014)
- 3'-methoxy-4'-nitroflavone inhibits the reaction [AHR protein promotes the reaction [Tetrachlorodibenzodioxin results in increased expression of CYP1B1 protein]] (PMID 15183014)
- 3'-methoxy-4'-nitroflavone inhibits the reaction [Tetrachlorodibenzodioxin binds to and results in increased activity of AHR protein] (PMID 11353134, 12644593)
- 3'-methoxy-4'-nitroflavone inhibits the reaction [Tetrachlorodibenzodioxin results in increased activity of AHR protein] (PMID 20634293, 32553695)
- 3'-methoxy-4'-nitroflavone inhibits the reaction [Tetrachlorodibenzodioxin results in increased activity of [AHR protein binds to ARNT protein]] (PMID 12644593)
- 3'-methoxy-4'-nitroflavone inhibits the reaction [Tetrachlorodibenzodioxin results in increased expression of AHR mRNA] (PMID 21493753)
- 3'-methoxy-4'-nitroflavone promotes the reaction [AHR protein binds to CYP1A1 promoter] (PMID 12859983)
- [3'-methoxy-4'-nitroflavone promotes the reaction [AHR protein binds to CYP1A1 promoter]] which results in increased expression of CYP1A1 mRNA (PMID 12859983)
- AHR protein promotes the reaction [3'-methoxy-4'-nitroflavone results in increased expression of CYP1A1 protein] (PMID 12859983)
- AHR results in increased susceptibility to 3'-methoxy-4'-nitroflavone (PMID 20570779)
- ARNT protein promotes the reaction [3'-methoxy-4'-nitroflavone results in increased expression of CYP1A1 protein] (PMID 12859983)
- 3'-methoxy-4'-nitroflavone inhibits the reaction [Tetrachlorodibenzodioxin results in decreased expression of CCNA2 protein] (PMID 24013123)
- 3'-methoxy-4'-nitroflavone inhibits the reaction [Tetrachlorodibenzodioxin results in decreased expression of CCND1 protein] (PMID 24013123)
- 3'-methoxy-4'-nitroflavone inhibits the reaction [Tetrachlorodibenzodioxin results in increased expression of CDKN1B protein] (PMID 24013123)
- 3'-methoxy-4'-nitroflavone inhibits the reaction [Tetrachlorodibenzodioxin results in increased expression of CYP1A1 protein] (PMID 11353134, 12859983, 24013123)
- 3'-methoxy-4'-nitroflavone inhibits the reaction [Tetrachlorodibenzodioxin results in increased expression of CYP1B1 mRNA] (PMID 19782052)
- 3'-methoxy-4'-nitroflavone inhibits the reaction [Tetrachlorodibenzodioxin results in increased expression of CYP1B1 protein] (PMID 15050417, 24013123)
- 3'-methoxy-4'-nitroflavone inhibits the reaction [Tetrachlorodibenzodioxin results in increased expression of IGFBP1 mRNA] (PMID 19782052)
- 3'-methoxy-4'-nitroflavone inhibits the reaction [Tetrachlorodibenzodioxin results in increased phosphorylation of and results in increased activity of MAPK1 protein] (PMID 19782052)
- 3'-methoxy-4'-nitroflavone inhibits the reaction [Tetrachlorodibenzodioxin results in increased phosphorylation of and results in increased activity of MAPK3 protein] (PMID 19782052)
- 3'-methoxy-4'-nitroflavone inhibits the reaction [Tetrachlorodibenzodioxin results in decreased expression of PPARG protein] (PMID 15050417)
- 3'-methoxy-4'-nitroflavone inhibits the reaction [Tetrachlorodibenzodioxin results in increased expression of PTGS2 mRNA] (PMID 19063610, 19782052)
- 3'-methoxy-4'-nitroflavone inhibits the reaction [Tetrachlorodibenzodioxin results in increased phosphorylation of SRC protein] (PMID 19782052)

Effects on cell and tissue processes:
- 3'-methoxy-4'-nitroflavone inhibits the reaction [Tetrachlorodibenzodioxin results in decreased apoptotic process], in Lymphocytes, Cell Line, Tumor (PMID 17823287)
- 3'-methoxy-4'-nitroflavone inhibits the reaction [Tetrachlorodibenzodioxin affects negative regulation of cell population proliferation], in Liver, Stem Cells, Cells, Cultured (PMID 24013123)
